BOD1L1 (Homo sapiens): relations recorded in Comparative Toxicogenomics Database
Pathway Commons computed the links between genes from records about chemicals. Many just mean that two genes share a chemical or a treatment in the cited papers.

BOD1L1 has its expression controlled by INS [PMID 28628672].
BOD1L1 has its state changed by AQP7 [PMID 11972053, 32406909]; AQP9 [PMID 11972053, 19341753, 32406909]; AS3MT [PMID 28537708, 32406909]; CTSL [PMID 23968587, 32406909]; GSTO1 [PMID 16930657, 32406909]; OGA; PNP [PMID 12928150, 19248796, 32406909]; SLCO1B1 [PMID 16479312, 32406909].
BOD1L1 is affected by 3-isobutyl-1-methyl-7H-xanthine [PMID 28628672]; 4,4'-sulfonyldiphenol [PMID 28628672]; Arsenic Trioxide [PMID 26705709]; CGP 52608 [PMID 28238834]; FR900359 [PMID 37730182]; N(alpha)-methyl-L-tryptophan [PMID 31054353]; Resveratrol [PMID 23557933]; arsenite(3-) [PMID 32406909]; caffeine [PMID 35688186]; cisplatin [PMID 27594783]; clorgyline [PMID 19691856]; copper(II) sulfate [PMID 19549813]; coumarin [PMID 35688186]; dexamethasone [PMID 28628672]; enzyme inhibitor [PMID 23301498]; ethyl methanesulfonate [PMID 23649840]; geldanamycin [PMID 26705709]; hexadecanoic acid [PMID 28073184]; indometacin [PMID 28628672]; irinotecan [PMID 18927307]; methyl methanesulfonate [PMID 23649840]; methylparaben [PMID 31745603]; perfluorooctane-1-sulfonic acid [PMID 27153767]; ribonucleotide; thimerosal [PMID 27188386].
BOD1L1 is affected by toluene [PMID 28245982]; torcetrapib [PMID 23228038]; valproic acid [PMID 23179753, 26705709]; vorinostat [PMID 27188386].
BOD1L1 is in a complex with G3BP1; RORA.